MNXR192984: [mycofactocin precursor peptide]-tyrosine decarboxylase

Reaction: 5'-deoxyadenosine (MNXM1103313) + a C-terminal [mycofactocin precursor peptide]-glycyl-L-valyl-decarboxylated L-tyrosine (MNXM1134517) + CO2 (MNXM13) + L-methionine (MNXM738804) = a C-terminal [mycofactocin precursor peptide]-glycyl-L-valyl-L-tyrosine (MNXM1134516) + S-adenosyl-L-methionine (MNXM1363767)
Not balanced or not checked.
EC numbers: 1.3.98.7 ([mycofactocin precursor peptide]-tyrosine decarboxylase)

The same reaction in each source database:
- MetaCyc RXN-21239: a C-terminal [mycofactocin precursor peptide]-glycyl-L-valyl-L-tyrosine + S-adenosyl-L-methionine => a C-terminal [mycofactocin precursor peptide]-glycyl-L-valyl-decarboxylated L-tyrosine + CO2 + 5'-deoxyadenosine + L-methionine
